1-18:0-2-18:2-phosphatidylethanolamine (cpd25141) in ModelSEED biochemistry

formula C41H78NO8P, charge 0, mass 743.0; SMILES CCCCC/C=C\C/C=C\CCCCCCCC(=O)O[C@H](COC(=O)CCCCCCCCCCCCCCCCC)COP(=O)([O-])OCC[NH3+]; InChIKey YDTWOEYVDRKKCR-KNERPIHHSA-N

Synonyms: 1-octadecanoyl-2-(9Z,12Z-octadecadienoyl)-sn-glycero-3-phosphoethanolamine; 18:0-18:2-PE; phosphatidylethanolamine (1-18:0-2-18:2)

MetaCyc CPD-8290

Formed in:
- H2O [inside] + ATP [inside] + 1-18:0-2-18:2-phosphatidylethanolamine [inside] => ADP [inside] + Phosphate [inside] + H+ [inside] + 1-18:0-2-18:2-phosphatidylethanolamine [outside] (rxn18249, EC 3.6.3.1)
- H+ + 1-18:0-2-18:2-phosphatidylserine => CO2 + 1-18:0-2-18:2-phosphatidylethanolamine (rxn36965, EC 4.1.1.65)
Consumed in:
- L-Serine + 1-18:0-2-18:2-phosphatidylethanolamine <=> Aminoethanol + 1-18:0-2-18:2-phosphatidylserine (rxn23682, EC 2.7.8.29)